Caption: Signaling of pathogen-induced callose deposition in plants. (A) pathogen-associated molecular pattern (PAMP)-induced callose deposition is mediated by pattern-recognition receptors (PRRs) and promoted by indole glucosinolates (IGSs), reactive oxygen species (ROS), and RNAi regulatory protein Argonaute1 (AGO1). ABA stimulates but represses PAMP-induced callose deposition in the presence of high sucrose concentrations. (B) pathogeninduced callose deposition in plasmodesmata (PD) through the SA-mediated signaling pathway.
Paper: Regulation and Function of Defense-Related Callose Deposition in Plants. Ying Wang, et al. Int J Mol Sci. 2021 Mar;22(5):2393. PMC7957820, F1
Pathway figure: Signaling of pathogen-induced callose deposition in plants
